Enzyme: 23S rRNA (uridine2479-2'-O)-methyltransferase
EC 2.1.1.208
Class: Transferases > Transferring one-carbon groups > Methyltransferases
Systematic name: S-adenosyl-L-methionine:23S rRNA (uridine2479-2'-O)-methyltransferase
Also called: AviRb

Reaction:
S-adenosyl-L-methionine + uridine2479 in 23S rRNA = S-adenosyl-L-homocysteine + 2'-O-methyluridine2479 in 23S rRNA

Substrates:
S-adenosyl-L-methionine; uridine2479 in 23S rRNA

Products:
S-adenosyl-L-homocysteine; 2'-O-methyluridine2479 in 23S rRNA

Comment:
Streptomyces viridochromogenes produces the antibiotic avilamycin A which binds to the 50S ribosomal subunit to inhibit protein synthesis. To protect itself from the antibiotic, Streptomyces viridochromogenes utilizes two methyltransferases, 23S rRNA (uridine2479-2'-O)-methyltransferase and EC 2.1.1.209 [23S rRNA (guanine2535-N1)-methyltransferase], whose actions confer avilamycin resistance to the RNA.

Orthologs:
23S rRNA (uridine2479-2'-O)-methyltransferase (aviRb, K21514)

History:
EC 2.1.1.208 created 2011

References:
Mosbacher TG et al. Structure and function of the antibiotic resistance-mediating methyltransferase AviRb from Streptomyces viridochromogenes. J Mol Biol 345:535-45 (2005) PMID:15581897
Treede I et al. The avilamycin resistance determinants AviRa and AviRb methylate 23S rRNA at the  guanosine 2535 base and the uridine 2479 ribose. Mol Microbiol 49:309-18 (2003) PMID:12828631
Weitnauer G et al. An ATP-binding cassette transporter and two rRNA methyltransferases are involved in resistance to avilamycin in the producer organism Streptomyces viridochromogenes Tu57. Antimicrob Agents Chemother 45:690-5 (2001) PMID:11181344
